Reaction: GDP + CTP <-> GTP + CDP (SABIO-RK)

Rattus norvegicus: nucleoside-diphosphate kinase (EC 2.7.4.6), Nme2 (P19804). Source: Recombinant rat nucleoside diphosphate kinase isoforms (alpha and beta): purification, properties and application to immunological detection of native isoforms in rat tissues (PMID 8142475).
  CTP + GDP => CDP + GTP; recombinant; pH 7.4, 37 °C; Km(CTP) 0.01 M, concentration(GDP) 0.0001 M, Vmax 0.02833 mol s^-1 g^-1
Rattus norvegicus: nucleoside-diphosphate kinase (EC 2.7.4.6), Nme1 (Q05982). Source: Recombinant rat nucleoside diphosphate kinase isoforms (alpha and beta): purification, properties and application to immunological detection of native isoforms in rat tissues (PMID 8142475).
  CTP + GDP => GTP + CDP; recombinant; pH 7.4, 37 °C; Vmax 0.014 mol s^-1 g^-1, Km(CTP) 0.012 M, concentration(GDP) 0.0001 M